MNXR165443: protein-glucosylgalactosylhydroxylysine glucosidase

Reaction: (5R)-5-O-(beta-D-galactosyl)-5-hydroxy-L-lysyl-[collagen] + D-glucose = (5R)-5-O-[alpha-D-glucosyl-(1->2)-beta-D-galactosyl]-5-hydroxy-L-lysyl-[collagen] + H2O
Not balanced or not checked.
EC numbers: 3.2.1.107 (protein-glucosylgalactosylhydroxylysine glucosidase)

The same reaction in each source database:
- Rhea 11068: (5R)-5-O-[alpha-D-glucosyl-(1->2)-beta-D-galactosyl]-5-hydroxy-L-lysyl-[collagen] + H2O = (5R)-5-O-(beta-D-galactosyl)-5-hydroxy-L-lysyl-[collagen] + D-glucose
